Pacrg (MGI:MGI:1916560)
Organism: Mus musculus
Type: Gene Ontology causal activity model

Annotated activities:
- Pacrg acts causally upstream of or within intracellular protein localization (occurs in spermatid; input Meig1; ends in manchette) [mutant phenotype: PMID 25715396]
- Pacrg acts causally upstream of or within spermatid development (occurs in spermatid) [genetic interaction: PMID 15148410]
- Pacrg has protein binding; input Meig1; occurs in spermatid [physical interaction: PMID 25715396]
Other statements:
- Pacrg (located in cell body (part of ependymal cell)) [direct assay: PMID 19463890]
- Pacrg (located in cilium (part of ependymal cell)) [direct assay: PMID 19463890]
- Pacrg (located in manchette (part of spermatid)) [direct assay: PMID 25715396]
- Pacrg (located in mitochondrion) [high throughput direct assay: PMID 18614015]
- Pacrg (located in sperm midpiece (part of sperm)) [direct assay: PMID 15148410]